Organism: Homo sapiens
Category: Disease

Proteins
5'-nucleotidase (NT5E, P21589)

Summary
Wilson disaease

Pathway: Wilson disease (PW124387)